Pathway figure: Clinical nutrition as part of the treatment pathway of pancreatic cancer patients: an expert consensus
Paper: Clinical nutrition as part of the treatment pathway of pancreatic cancer patients: an expert consensus. A. Carrato, et al. Clin Transl Oncol. 2022;24(1):112-126. PMC8732873, F3

Caption: Integrating nutritional therapy within the treatment algorithm of the locally advanced pancreatic ductal adenocarcinoma. Gray triangle represents nutritional interventions and gray star represents assessment of nutritional therapy. *QT ± RT or treatment as part of a clinical trial. **See recommendations for nutritional intervention in surgery. CT chemotherapy, RT radiotherapy, PS performance status
